Organism: Homo sapiens

Complexes listed under this subunit:
- TRP1-G alpha-11-IP3R3-CAV1 signaling complex: [this subunit], TRPC1, CAV1, ITPR3 [CORUM, Compleat; PMID 10766822]

Subunit: GNA11